Carnosine N-methyltransferase (gene CARNMT1, UniProt F1N9S8, HMDBP13591)

Organism: Gallus gallus
EC: 2.1.1.-, 2.1.1.22
Specific function: N-methyltransferase that catalyzes the formation of anserine (beta-alanyl-N(Pi)-methyl-L-histidine) from carnosine. Anserine, a methylated derivative of carnosine (beta-alanyl-L-histidine), is an abundant constituent of vertebrate skeletal muscles. Also methylates other L-histidine-containing di- and tripeptides such as Gly-Gly-His, Gly-His and homocarnosine (GABA-His).
Domains: N2227 (PF07942)

Pathways:
Histidine metabolism (SMP00044)

Associated metabolites:
beta-Alanyl-L-histidine

Gene Ontology:
Biological process: carnosine metabolic process; methylation
Cellular component: cytosol; nucleus
Molecular function: carnosine N-methyltransferase activity; S-adenosylmethionine-dependent methyltransferase activity; protein homodimerization activity

References:
PMID 15592404, PMID 26001783